Depletion of snR35 blocks the formation of the hypermodified pseudouridine
Loss of rRNA modifications in the decoding center of the ribosome impairs translation and strongly delays pre-rRNA processing. Xue-hai Liang, et al. RNA. 2009 Sep;15(9):1716-1728. PMC2743053, F5

Depletion of snR35 blocks the formation of the hypermodified pseudouridine. (A) Biosynthetic pathway of the m1acp3Ψ hypermodification (). (B) Primer extension analysis does not reveal the pseudouridylation status of the hypermodified site. RNA treated or not with CMC was subjected to primer extension analysis, with reaction products separated on an 8% polyacrylamide gel. (C) The chromatographic behavior is altered in cells depleted of snR35. An excised [32P]18S rRNA fragment containing the hypermodified site and two additional pseudouridines from control (Con.) or (−)1a cells depleted of snR35 was digested by nuclease P1 and analyzed with TLC. The identities of the different nucleotide spots are indicated.
